Other Amino Acid Biosynthesis

ModelSEED biochemistry holds 98 reactions in this class.

Broader classes: Amino Acid Biosynthesis

Narrower classes: L-citrulline Biosynthesis; L-Ornithine Biosynthesis; Selenium Metabolism; Seleno-Amino Acid Detoxification

Pathways whose reactions all fall in this class (35):
- β-alanine biosynthesis I (4 reactions)
- β-alanine biosynthesis II (6 reactions)
- β-alanine biosynthesis III (1 reactions)
- β-alanine biosynthesis IV (4 reactions)
- 3-hydroxy-L-homotyrosine biosynthesis (5 reactions)
- 4-hydroxy-4-methyl-L-glutamate biosynthesis (2 reactions)
- 4-methyl-proline biosynthesis (5 reactions)
- D-cycloserine biosynthesis (5 reactions)
- D-serine degradation (3 reactions)
- D-serine metabolism (4 reactions)
- L-arginine degradation VII (arginase 3 pathway) (1 reactions)
- L-citrulline biosynthesis (8 reactions)
- L-glutamate biosynthesis II (3 reactions)
- L-glutamate biosynthesis III (1 reactions)
- L-glutamate degradation I (1 reactions)
- L-glutamate degradation X (3 reactions)
- L-glutamine degradation I (1 reactions)
- L-homocysteine biosynthesis (2 reactions)
- L-homomethionine biosynthesis (8 reactions)
- L-homophenylalanine biosynthesis (7 reactions)
- L-homoserine biosynthesis (5 reactions)
- L-Nδ-acetylornithine biosynthesis (8 reactions)
- L-ornithine biosynthesis I (5 reactions)
- L-ornithine biosynthesis II (6 reactions)
- nitric oxide biosynthesis II (mammals) (4 reactions)
- protein citrullination (1 reactions)
- selenate reduction (6 reactions)
- seleno-amino acid biosynthesis (plants) (3 reactions)
- seleno-amino acid detoxification and volatilization I (2 reactions)
- seleno-amino acid detoxification and volatilization II (6 reactions)
- seleno-amino acid detoxification and volatilization III (1 reactions)
- superpathway of L-citrulline metabolism (13 reactions)
- superpathway of seleno-compound metabolism (17 reactions)
- uracil degradation I (reductive) (3 reactions)
- urea cycle (5 reactions)